# anaphase-promoting complex subunit 9
KEGG ortholog K03356
Symbol: APC9

[Pathways]
* Cell cycle - yeast (map04111)
* Meiosis - yeast (map04113)
* Ubiquitin mediated proteolysis (map04120)

[Functional classification]
* KEGG Orthology (KO) > Brite Hierarchies > Protein families: genetic information processing > Ubiquitin system
* KEGG Orthology (KO) > Brite Hierarchies > Protein families: genetic information processing > Chromosome and associated proteins
* Ubiquitin system > Ubiquitin ligases (E3) > Multi subunit type E3 > APC/C > Other subunits
* Chromosome and associated proteins > Eukaryotic type > Sister chromatid separation proteins > APC/C complex

[Genes in model organisms]
* Saccharomyces cerevisiae (budding yeast): APC9

[References]
* Zachariae W et al. Mass spectrometric analysis of the anaphase-promoting complex from yeast: identification of a subunit related to cullins. Science 279:1216-9 (1998) PMID:9469814
